MNXR114199: reaction in the MetaNetX namespace

Reaction: CO2 + Tabtoxin biosynthesis intermediate 4 = Tabtoxin biosynthesis intermediate 3
Mass and charge balanced.
Compounds:
- CO2 (MNXM13; chebi:16526), CO2, charge 0, SMILES O=C=O
- Tabtoxin biosynthesis intermediate 4 (MNXM148120; keggC:C20914), C7H14N2O4, charge 0, SMILES NCC(CC[C@H](N)C(=O)O)C(=O)O
- Tabtoxin biosynthesis intermediate 3 (MNXM148119; chebi:190244), C8H14N2O6, charge 0, SMILES NC(C(=O)O)C(CC[C@H](N)C(=O)O)C(=O)O
EC numbers: 4.1.1.-

The same reaction in each source database:
- KEGG R10887: C20913 <=> C20914 + CO2
